Text mining of the figure suggests these Homo sapiens genes: GRK2, TGFB1, SMAD5, SMAD1, SMAD4

Caption: Endothelial-specific loss of GRK2 impairs maturation and vascular remodeling in adult and developmental angiogenesis. (A) Functional angiogenesis encompasses several sequential and interdependent steps that require proper control of GRK2 expression. The initial activation phase involves perivascular cell detachment from pre-existing vessels, and the specification of activated endothelial cells into tip and stalk populations as a result of the integration of VEGF, ALK1, and PDGF signals with the Notch pathway. During the resolution phase, ECs cease to migrate and proliferate and, instead, initiate tubulogenesis and membrane basement formation. Downmodulation of GRK2 deregulates the downstream signaling to such co-operating factors of endothelial specification, which might alter tip/stalk specification and/or the maintenance of activated ECs. Vessel maturation and remodeling also occur in the resolution phase, as mural cells are recruited for endothelial tube investment. Increased secretion of the mural cell attractant PDGF by GRK2-deficient endothelial cells could disturb the local gradients needed to drive adequate intercellular apposition of pericytes with ECs. (B) GRK2 regulates the TGFβ-dependent state of the endothelium via simultaneous modulation of the ALK5 and ALK1 pathways. GRK2 downmodulation not only decreases direct inhibition of Smad2/3 (in a kinase activity-dependent manner) but could also alleviate ALK1 signaling-mediated lateral inhibition of the ALK5 pathway. Stronger activation of ALK5 with concurrent attenuated ALK1 signaling might alter the balance between the activation and resolution phases of angiogenesis, thereby impairing sprouting and maturation. ALK, activin receptor-like kinase; EC, endothelial cell; PDGF, platelet-derived growth factor; TGFβ1, transforming growth factor beta 1; VEGF, vascular endothelial growth factor.
Paper: Role of G protein-coupled receptor kinase 2 in tumoral angiogenesis. Verónica Rivas, et al. Mol Cell Oncol. 2014 Oct-Dec;1(4):e969166. PMC4905215, F1
Pathway figure: Endothelial-specific loss of GRK2 impairs maturation and vascular remodeling in adult and developmental angiogenesis
